Organism: Homo sapiens

Regulation collected from pathway and interaction resources:
1. hsa-miR-26b-5p targets the mRNA of [this gene product] [miRTarBase; PMID 26827826]
2. Binding partners, no direction known: HMGB2 [HINT, IntAct; PMID 31694235, 32867128, 29721183]

Intercellular roles and location: intracellular, plasma membrane

Target: MIEN1
Identifier: Q9BRT3
Protein name: Migration and invasion enhancer 1